Regulated entity: KNG1
Type: protein
Organism: Homo sapiens
Identifier: P01042
Protein name: Kininogen-1

Curated causal relations that act on it:
KLKB1 (Plasma kallikrein) up-regulates the activity of KNG1 by cleavage at Arg389 (PPGFSPFrSSRIGEI), Arg381 (GMISLMKrPPGFSPF); regulator modified by cleavage:Arg390.
  Evidence (PMID 28966616; Homo sapiens, blood plasma): Bradykinin is a nonapeptide composed of the sequence Arg-Pro-Pro-Gly-Phe-Ser-Pro-Phe-Arg and functions as an inflammatory mediator. BK is the product of the kallikrein–kinin system following activation of FXII. FXIIa leads to proteolysis of PK, and the resulting PKa cleaves HK to generate BK (Figure 1).